SynGO synapse annotation of Nptxr
Organism: Mus musculus
Type: Gene Ontology causal activity model
Rationale: Presynaptic NPR directly binds to the GluA1-N terminal extracellular domain and stimulates assembly of both excitatory and inhibitory postsynaptic sites. Loss of NPR suppressed surface GluA1 levels, and impaired excitatory synaptic transmission, without affecting synapse numbers. Figs.1 and 5 support that NPR is involved in formation of postsynaptic specializations. Fig.2 shows that NPR binds the GluA1-NTD. Figs.10 and 11 show that global NPR knockdown in pre- and post-synaptic neurons impairs excitatory postsynaptic scaffold assembly and the strength of excitatory transmission.. Experimental description: Mouse hippocampal neurons were prepared. 23/6/2017 Pim -All overexpression constructs are of human species: "The constructs encoding cDNAs of hNPR (HsCD00083063), hNP1 (HsCD00296108), and hNARP (HsCD00040444) were obtained from PlasmID (http://plasmid.med.harvard.edu/PLASMID/)." - Species of GluA1-NTD overexpressed protein is not mentioned.
Gene products: Nptxr

Annotated activities:
1. activity of Nptxr [RNAi, cell-based assay, confocal microscopy, direct assay, electrophysiology assay: PMID 27986928]
   part of: neurotransmitter receptor localization to postsynaptic specialization membrane (occurs in hippocampal formation) [PMID 27986928]